Organism: Plasmodium falciparum 3D7
Source: Malaria Parasite Metabolic Pathways (MPMP)

Roles in the map and the genes that fill them:
- Hsp90: PF3D7_0708400 (heat shock protein 90); PF3D7_1443900 (heat shock protein 90, putative)
- Nop1: PF3D7_1407100 (rRNA 2'-O-methyltransferase fibrillarin, putative)
- Nop56: PF3D7_1118500 (nucleolar protein 56, putative)
- Nop58: PF3D7_1008800 (nucleolar protein 5, putative)
- Pih1: PF3D7_0931700 (PIH1 domain-containing protein, putative); PF3D7_1235000 (PIH1 domain-containing protein, putative)
- PIKK (EC 2.7.1.67): PF3D7_0311300 (phosphatidylinositol 3- and 4-kinase, putative)
- Pol II-10 (EC 2.7.7.6): PF3D7_0708100 (DNA-directed RNA polymerases I, II, and III subunit RPABC5, putative)
- Pol II-11 (EC 2.7.7.6): PF3D7_1304900 (DNA-directed RNA polymerase II subunit RPB11, putative)
- Pol II-12: PF3D7_1342700 (DNA-directed RNA polymerases I, II, and III subunit RPABC4, putative)
- Pol II-2 (EC 2.7.7.6): PF3D7_0215700 (DNA-directed RNA polymerase II subunit RPB2)
- Pol II-3 (EC 2.7.7.6): PF3D7_0923000 (DNA-directed RNA polymerase II subunit RPB3)
- Pol II-4 (EC 2.7.7.6): PF3D7_0205500 (DNA-directed RNA polymerase II 16 kDa subunit, putative)
- Pol II-5 (EC 2.7.7.6): PF3D7_1364800 (DNA-directed RNA polymerases I, II, and III subunit RPABC1, putative)
- Pol II-6 (EC 2.7.7.6): PF3D7_0303300 (DNA-directed RNA polymerases I, II, and III subunit RPABC2, putative)
- Pol II-7 (EC 2.7.7.6): PF3D7_1027400 (DNA-directed RNA polymerase II subunit RPB7, putative)
- Pol II-8 (EC 2.7.7.6): PF3D7_1213700 (DNA-directed RNA polymerases I, II, and III subunit RPABC3, putative)
- Prefoldin complex: PF3D7_0512000 (prefoldin subunit 6); PF3D7_0718500 (prefoldin subunit 3, putative); PF3D7_0904500 (prefoldin subunit 4, putative); PF3D7_0907300 (prefoldin-like protein, putative); PF3D7_1107500 (prefoldin, putative); PF3D7_1128100 (prefoldin subunit 5, putative); PF3D7_1416900 (prefoldin subunit 2, putative)
- Rbp1 (EC 2.7.7.6): PF3D7_0318200 (DNA-directed RNA polymerase II subunit RPB1)
- RPaP3: PF3D7_1434300 (Hsp70/Hsp90 organizing protein)
- Rvb1/2 (EC 3.6.4.12): PF3D7_0809700 (RuvB-like helicase 1); PF3D7_1106000 (RuvB-like helicase 2)
- Snu13: PF3D7_1123900 (13 kda ribonucleoprotein-associated protein, putative)
- Tah1: PF3D7_0213500 (tetratricopeptide repeat protein, putative)
- Tel2: PF3D7_0623400 (mei2-like RNA-binding protein, putative, mei2)

Pathway name: Hsp90-associated multiprotein complex (R2TP-Hsp90 complex)

Category: Biochemistry > Post-translational - Chaperones and protein structure modifications
